Pathway figure: GEFT Inhibits Autophagy and Apoptosis in Rhabdomyosarcoma via Activation of the Rac1/Cdc42-mTOR Signaling Pathway
Paper: GEFT Inhibits Autophagy and Apoptosis in Rhabdomyosarcoma via Activation of the Rac1/Cdc42-mTOR Signaling Pathway. Chunsen Li, et al. Front Oncol. 2021;11:656608. PMC8252888, F9
Possible Homo sapiens genes, matched automatically to the figure's text: CDC42, MTOR, BAX

Caption: GEFT mechanism diagram in RMS. GEFT inhibits autophagy and apoptosis through the Rac1/Cdc42–mTOR pathway.
